MNXR187834: reaction in the MetaNetX namespace

Reaction: 7-dihydroxy-bacteriochlorophyllide-d = Bacteriochlorophyllide-f + H2O
Mass and charge balanced.
Compounds:
- 7-dihydroxy-bacteriochlorophyllide-d (MNXM1101011; seedM:cpd36355), C33H31MgN4O6*3, charge -1, SMILES [*]CC1=C2C=C3C(CC([*])[*])=C(C(O)O)C4=CC5=C(C(C)O)C(C)=C6C=C7[C@@H](C)[C@H](CCC(=O)[O-])C8=C9CC(=O)C1=C9N2[Mg](N65)(N78)~N34
- Bacteriochlorophyllide-f (MNXM1101149; seedM:cpd37092), C33H29MgN4O5*3, charge -1, SMILES [*]CC1=C2C=C3C(CC([*])[*])=C(C=O)C4=CC5=C(C(C)O)C(C)=C6C=C7[C@@H](C)[C@H](CCC(=O)[O-])C8=C9CC(=O)C1=C9N2[Mg](N65)(N78)~N43
- H2O (WATER; mnx:WATER), H2O, charge 0, SMILES [H]O[H]

The same reaction in each source database:
- ModelSEED rxn48148: 7-dihydroxy-bacteriochlorophyllide-d = H2O + Bacteriochlorophyllide-f
